Pathway figure: Summary of antiviral signaling pathways in chickens
Paper: Antiviral responses against chicken respiratory infections: Focus on avian influenza virus and infectious bronchitis virus. Neda Barjesteh, et al. Cytokine. 2020 Mar;127:154961-154961. PMC7129915, Fig. 1
Automatic matches of the figure's words to Homo sapiens gene names (unchecked): TLR4, TIRAP, TLR2, TLR3, TLR7, IFNAR2, IFNAR1, MAVS, 100187907, IRF9, IRF7

Caption: Summary of antiviral signaling pathways in chickens. Chicken antiviral responses rely on the recognition of pathogen-associated molecular patterns (PAMPs) by pattern recognition receptors (PRRs). Viral double-stranded RNA (dsRNA) is detected by chicken melanoma differentiation-associated gene 5 (MDA5) or laboratory of genetics and physiology 2 (LGP2), which triggers downstream signaling mediated through mitochondrial antiviral-signaling protein (MAVS). Endosomal Toll-like receptors (TLRs), TLR3, TLR7 and TLR21 can recognize dsRNA, ssRNA and cytosine-guanosine oligodeoxynucleotides (CpG ODNs), respectively. TLR3 signals through adaptor protein TIR-domain-containing adapter-inducing interferon (TRIF) and TLR7 and 21 signal through myeloid differentiation primary response 88 (MyD88). Surface TLR2 and 4 also signal through MyD88. However, when present in the phagosome, TLR4 signals through adaptor protein TRIF and TRAM (TRIF-related adaptor molecule). These adaptor molecules then activate the transcription factors interferon regulatory factor (IRF)7 and nuclear factor kappa B (NF-κB), by coordinating the assembly of multi-protein complexes. Upon activation, IRF7 and NF-κB induce transcription of type I interferons (IFNs), pro-inflammatory cytokines, and interferon-stimulated genes (ISGs). Additionally, secreted type I IFNs can activate Janus kinase/signal transducers and activators of transcription (JAK/STAT) pathway through type I IFN receptor binding. Activated JAK/STAT leads to the phosphorylation of STAT1 and STAT2 molecules, results in recognition of the IFN-stimulated response element (ISRE) and transcription of ISGs. Activation of these various pathways leads to the induction of an antiviral state. This figure was created using Servier Medical Art templates, which are licensed under a Creative Commons Attribution 3.0 Unported License; https://smart.servier.com.
